MNXR137821: 2,4-dienoyl-CoA reductase (C8)

Reaction: trans,trans-2,3,4,5-tetradehydroacyl-CoA (C8) + NADPH = Trans-2,3-didehydroacyl-CoA (C8) + NADP(+)
Not balanced or not checked.

The same reaction in each source database:
- ModelSEED rxn13909 (2,4-dienoyl-CoA reductase (C8); TTDA8COAR): NADPH + H+ + trans,trans-2,3,4,5-tetradehydroacyl-CoA (C8) = NADP + Trans-2,3-didehydroacyl-CoA (C8)
